BCKDK: pathway-derived functional interactions
Reactome functional interaction network. Organism: Homo sapiens.

- BCKDK acts on [catalysis] BCKDHA, BCKDHB, DBT, DLD.